Bloc1s6, Dntbp1, Ift20, Exoc7, Exoc4, Trip11, Myo5b, Rab11a mouse PMID:28576874
GO-CAM causal activity model. Organism: Mus musculus.
Gene products: Bloc1s6, Dtnbp1, Exoc4, Exoc7, Ift20, Myo5b, Rab11a, Trip11

Activities:
1. activity of Bloc1s6 [PMID 28576874]
   is causally upstream of or within protein transmembrane transport [PMID 28576874]

2. activity of Dtnbp1 [PMID 28576874]
   is causally upstream of or within protein transmembrane transport [PMID 28576874]

3. activity of Bloc1s6 [PMID 28576874]
   is causally upstream of or within cilium assembly [PMID 28576874]

4. activity of Dtnbp1 [PMID 28576874]
   is causally upstream of or within cilium assembly [PMID 28576874]

5. activity of Ift20 [PMID 28576874]
   is causally upstream of or within protein transmembrane transport [PMID 28576874]

6. activity of Trip11 [PMID 28576874]
   is causally upstream of or within protein transmembrane transport [PMID 28576874]

7. activity of Ift20 [PMID 28576874]
   is causally upstream of or within cilium assembly [PMID 28576874]

8. activity of Exoc7 [PMID 28576874]
   is causally upstream of or within protein transmembrane transport [PMID 28576874]

9. activity of Exoc4 [PMID 28576874]
   is causally upstream of or within protein transmembrane transport [PMID 28576874]

10. activity of Bloc1s6 [PMID 28576874]
   is causally upstream of or within kidney development [PMID 28576874]

11. activity of Dtnbp1 [PMID 28576874]
   is causally upstream of or within kidney development [PMID 28576874]

12. activity of Myo5b [PMID 28576874]
   is causally upstream of or within protein transmembrane transport [PMID 28576874]

13. activity of Rab11a [PMID 28576874]
   is causally upstream of or within protein transmembrane transport [PMID 28576874]

14. protein binding, enabled by Ift20 [PMID 28576874]

15. protein binding, enabled by Bloc1s6 [PMID 28576874]

16. protein binding, enabled by Exoc7 [PMID 28576874]

17. protein binding, enabled by Exoc4 [PMID 28576874]